Pathway: chlorophyll biosynthesis
Organism: Cyanidium caldarium (Red alga)

Class: Porphyrin-containing compound metabolism

Member: Magnesium-chelatase subunit ChlI, gene chlI, UniProt Q9TLX7, EC 6.6.1.1
  protoporphyrin IX + Mg(2+) + ATP + H2O = Mg-protoporphyrin IX + ADP + phosphate + 3 H(+) [RHEA:13961]
  Location: Plastid, chloroplast
  Function: Involved in chlorophyll biosynthesis; introduces a magnesium ion into protoporphyrin IX to yield Mg-protoporphyrin IX.
